# GPS2
Organism: Homo sapiens

Complexes listed under this subunit:
- MSH4-MSH5-GPS2 complex: MSH4, MSH5, GPS2 [CORUM, Compleat; PMID 16122992]